Causal activity model. Organism: Mus musculus.

1. receptor ligand activity, enabled by Gdf6 [PMID 32737436]
   part of: BMP signaling pathway (part of metanephros development) [PMID 32737436]
   is causally upstream of or within, positive effect (+) step 3 (cell migration) [PMID 32737436]; metanephros development [PMID 32737436]; step 2 (metanephric tubule development) [PMID 32737436]

2. metanephric tubule development
   part of: metanephros development [PMID 32737436]

3. cell migration
   part of: metanephric tubule development [PMID 32737436]
   results in movement of: kidney inner medulla collecting duct epithelial cell [PMID 32737436]

Gene products: Gdf6

Model: GDF6 in kidneys (mouse)